SMYD1 (Homo sapiens): relations recorded in Comparative Toxicogenomics Database
This database curates links between chemicals and genes. Its gene-to-gene pairs are inferred by rule, often only because both genes are linked to the same chemical, so the cited papers may not show a direct effect.

SMYD1 has its state changed by ADIPOQ [PMID 19081562, 27156127]; AKR1C3 [PMID 19010312, 20036328, 27156127]; BMP15 [PMID 22366471, 27156127]; BMP2 [PMID 23313114, 27156127]; CGA [PMID 19501113, 20378682, 22451503, 27156127]; CGB3 [PMID 8263139, 18191855, 19368227, 20130263, 22429990, 22461451 and 2 more]; CGB5 [PMID 8263139, 18191855, 19368227, 20130263, 22429990, 22461451 and 2 more]; CGB8 [PMID 8263139, 18191855, 19368227, 20130263, 22429990, 22461451 and 2 more]; COMT [PMID 15288375, 27156127]; CYP19A1 [PMID 9435150, 16024248, 16030167, 16054388, 16569475, 21259292 and 4 more]; CYP1A1 [PMID 27156127, 31374317]; CYP2C19 [PMID 9714305, 27156127]; ESR1 [PMID 16061840, 27156127]; ESRRA [PMID 20351196, 27156127]; FGF8 [PMID 27156127]; FGF9 [PMID 22798350, 27156127]; FSHB [PMID 8263139, 17028438, 18535249, 19081562, 19501113, 22067323 and 12 more]; GDF9 [PMID 22366471, 27156127]; HSD17B1 [PMID 16054388, 18855374, 27156127]; HSD17B12 [PMID 16166196, 17280614, 17641292, 27156127]; HSD17B2 [PMID 16054388, 27156127]; HSD17B4 [PMID 16054388, 27156127]; HSD17B7 [PMID 16054388, 27156127]; IGF1 [PMID 17656051, 19081562, 21239528, 21315524, 22798350, 23152920 and 2 more]; IGF2 [PMID 24055520, 27156127].
SMYD1 has its state changed by LHB [PMID 8263139, 19394185, 23433069, 27156127]; NAMPT [PMID 23315983, 27156127]; PRL [PMID 2943108, 12650681, 27156127]; SULT1E1 [PMID 27156127]; TGFB1 [PMID 18635743, 27156127]; TNF [PMID 16030167, 27156127].
SMYD1 is affected by 17beta-estradiol [PMID 27156127]; CGP 52608 [PMID 28238834]; benzo[a]pyrene [PMID 27901495]; bisphenol A [PMID 37567409]; doxorubicin [PMID 29803840]; folic acid [PMID 34742744]; sunitinib [PMID 31533062]; triclosan [PMID 30510588]; valproic acid [PMID 28001369, 35594946].
SMYD1 is in a complex with ESR1; RORA.